Organism: Arabidopsis thaliana
Source: PlantGSEA

Genes (24):
- AT3G11325 (Phospholipid/glycerol acyltransferase family protein)
- AT4G24160 (alpha/beta-Hydrolases superfamily protein)
- AT4G26770 (Phosphatidate cytidylyltransferase family protein)
- ATS1
- ATS2 (Phospholipid/glycerol acyltransferase family protein)
- CDS1 (CDP-diacylglycerol synthase 1)
- CDS2 (cytidinediphosphate diacylglycerol synthase 2)
- CDS4 (cytidinediphosphate diacylglycerol synthase 4)
- CDS5 (cytidinediphosphate diacylglycerol synthase 5)
- GPAT1 (glycerol-3-phosphate acyltransferase 1)
- GPAT2 (glycerol-3-phosphate acyltransferase 2)
- GPAT3 (glycerol-3-phosphate acyltransferase 3)
- GPAT4 (glycerol-3-phosphate acyltransferase 4)
- GPAT5 (glycerol-3-phosphate acyltransferase 5)
- GPAT6 (glycerol-3-phosphate acyltransferase 6)
- GPAT7 (glycerol-3-phosphate acyltransferase 7)
- GPAT8 (glycerol-3-phosphate acyltransferase 8)
- GPAT9 (glycerol-3-phosphate acyltransferase 9)
- LPAT2 (lysophosphatidyl acyltransferase 2)
- LPAT3 (lysophosphatidyl acyltransferase 3)
- LPAT4 (lysophosphatidyl acyltransferase 4)
- LPAT5 (lysophosphatidyl acyltransferase 5)
- LPLAT1 (MBOAT (membrane bound O-acyl transferase) family protein)
- LPLAT2 (MBOAT (membrane bound O-acyl transferase) family protein)

Gene set: CDP-DIACYLGLYCEROL_BIOSYNTHESIS_II
CDP-diacylglycerol biosynthesis II
Collection: other
